Pathway figure: Carbohydrate metabolic pathway diagram
Paper: Integrated Transcriptomics and Metabolomics Analysis Reveals Convergent and Divergent Key Molecular Networks of Dominant Genic Male Sterility and Cytoplasmic Male Sterility in Cabbage. Nan Zhang, et al. Int J Mol Sci. 2025 Feb;26(3). PMC11818720, F5
Text mining of the figure suggests these Homo sapiens genes: MME, PCK2, PKP3

Caption: Carbohydrate metabolic pathway diagram. Yellow boxes highlight differential metabolites. The enzymes and proteins shown include HXK1 (hexokinase 1), G6PD5 (glucose-6-phosphate dehydrogenase 5), G6PD6 (glucose-6-phosphate dehydrogenase 6), PGL1 (6-phosphogluconolactonase 1), PFK3 (6-phosphofructokinase 3), PFK2 (6-phosphofructokinase 2), PFK7 (6-phosphofructokinase 7), PFK4 (6-phosphofructokinase 4), FBA1 (fructose–bisphosphate aldolase, class I), FBA2 (fructose–bisphosphate aldolase, class I), GAPCP-1 (glyceraldehyde-3-phosphate dehydrogenase), GAPC1 (glyceraldehyde-3-phosphate dehydrogenase, cytosolic), PGM (phosphoglycerate mutase-like protein), PKp3 (plastidial pyruvate kinase 3), PKP-BETA1 (pyruvate kinase BETA1), PCK2 (phosphoenolpyruvate carboxykinase 2), and IDH (isocitrate dehydrogenase)
